Drug: Iproheptine Hydrochloride (JAN)
KEGG drug D01515

## Properties
- Formula: C11H25N. HCl
- Exact mass: 207.1754
- Mol weight: 207.78

## Efficacy
- Antiallergic

## Classification
- Risk category of Japanese OTC drugs > Second-class OTC drugs > Inorganic and organic chemicals > Iproheptine

## Cross-references
- CAS: 4013-92-7
- PubChem: 7848578
- ChEBI: 31720
- LigandBox: D01515
